One subsystem of iAM_Pc455, a genome-scale metabolic model of Plasmodium cynomolgi strain B: 17 reactions and 2 genes.
The model file names no subsystems; reactions are grouped by the subsystem or pathway that their identifiers have in BiGG, VMH, KEGG or MetaCyc, so a group may be only a fragment of its pathway.

reaction | equation | compartment | EC | gene rule | PMID
CMP transport via diffusion, chloroplast | CMP [cytosol] <-> CMP [chloroplast] | several | - | - | -
CO2 chloroplast transport | CO2 [cytosol] <-> CO2 [chloroplast] | several | - | - | -
CoA transporter, chloroplast | CoA [cytosol] <-> CoA [chloroplast] | several | - | - | -
Coproporphyrinogen III transport from the cytosol to the chloroplast | Coproporphyrinogen III [cytosol] <-> Coproporphyrinogen III [chloroplast] | several | - | - | -
CTP transport via diffusion, chloroplast | CTP [cytosol] <-> CTP [chloroplast] | several | - | - | -
Glyceraldehyde 3-phosphate transport via triose-phosphate translocator (from chloroplast) | Glyceraldehyde 3-phosphate [cytosol] + Phosphate [chloroplast] <-> Glyceraldehyde 3-phosphate [chloroplast] + Phosphate [cytosol] | several | - | PCYB_101170 and PCYB_103330 | -
Isopentenyl-diphosphate transport | Isopentenyl diphosphate [chloroplast] <-> Isopentenyl diphosphate [cytosol] | several | - | - | -
Phosphoenolpyruvate:Pi antiporter, chloroplast | Phosphoenolpyruvate [cytosol] + Phosphate [chloroplast] <-> Phosphoenolpyruvate [chloroplast] + Phosphate [cytosol] | several | - | PCYB_101170 and PCYB_103330 | -
S-adenosyl methionine transport from the cytosol to the plastid | S-Adenosyl-L-methionine [cytosol] <-> S-Adenosyl-L-methionine [chloroplast] | several | - | - | -
Dimethylallyl-diphosphate transport | Dimethylallyl diphosphate [chloroplast] <-> Dimethylallyl diphosphate [cytosol] | several | - | - | -
H2O transport, chloroplast | H2O [cytosol] <-> H2O [chloroplast] | several | - | - | -
Fatty acid transport (16:0) | Hexadecanoate (n-C16:0) [chloroplast] <-> Hexadecanoate (n-C16:0) [cytosol] | several | - | - | -
Nadh transport, chloroplast | NADH [cytosol] -> NADH [chloroplast] | several | - | - | -
NADPH transport | NADPH [chloroplast] <-> NADPH [cytosol] | several | - | - | -
NADP transport  by free diffusion, chloroplast | NADP+ [cytosol] <-> NADP+ [chloroplast] | several | - | - | -
Nad transport, chloroplast | NAD+ [cytosol] <-> NAD+ [chloroplast] | several | - | - | -
O2 transport (diffusion), chloroplast | O2 [cytosol] <-> O2 [chloroplast] | several | - | - | -

Subsystem: Transport, chloroplast